L-leucine biosynthesis in Rhodopirellula baltica (strain DSM 10527 / NCIMB 13988 / SH1)

Class: Amino-acid biosynthesis

Sub-pathway: L-leucine from 3-methyl-2-oxobutanoate
Step 1 of 4: 2-isopropylmalate synthase, gene leuA (RB12756), UniProt Q7UI51, EC 2.3.3.13
  3-methyl-2-oxobutanoate + acetyl-CoA + H2O = (2S)-2-isopropylmalate + CoA + H(+) [RHEA:21524]
  Cofactors: Mn(2+)
  Location: Cytoplasm
  Function: Catalyzes the condensation of the acetyl group of acetyl-CoA with 3-methyl-2-oxobutanoate (2-ketoisovalerate) to form 3-carboxy-3-hydroxy-4-methylpentanoate (2-isopropylmalate).
  Evidence for the pathway: by sequence model
Step 2 of 4: 3-isopropylmalate dehydratase large subunit, gene leuC (RB12656), UniProt Q7UIA7, EC 4.2.1.33
  (2R,3S)-3-isopropylmalate = (2S)-2-isopropylmalate [RHEA:32287]
  Cofactors: [4Fe-4S] cluster
  Evidence for the pathway: by sequence model
Step 2 of 4: 3-isopropylmalate dehydratase small subunit, gene leuD (RB12658), UniProt Q7UIA6, EC 4.2.1.33
  (2R,3S)-3-isopropylmalate = (2S)-2-isopropylmalate [RHEA:32287]
  Evidence for the pathway: by sequence model
Step 3 of 4: 3-isopropylmalate dehydrogenase, gene leuB (RB12597), UniProt Q7UIE1, EC 1.1.1.85
  (2R,3S)-3-isopropylmalate + NAD(+) = 4-methyl-2-oxopentanoate + CO2 + NADH [RHEA:32271]
  Cofactors: Mg(2+), Mn(2+)
  Location: Cytoplasm
  Evidence for the pathway: by sequence model
